MNXR95569: 1-octadec-11-enoyl-sn-glycerol 3-phosphate O-acyltransferase ((9Z)-C18:1) (ACP substrate)

Reaction: 1-(11Z)-octadecenoyl,2-(9Z)-octadecenoyl-sn-glycerol 3-phosphate + acyl carrier protein = Cis-octadec-9-enoyl-[acyl-carrier protein] ((9Z)-n-C18:1) + 1-(11E-octadecenoyl)-sn-glycero-3-phosphate
Not balanced or not checked.

The same reaction in each source database:
- BiGG AGPAT18111Z1819Zh (1-octadec-11-enoyl-sn-glycerol 3-phosphate O-acyltransferase ((9Z)-C18:1) (ACP substrate)): Acyl carrier protein + 1-(11Z)-octadecenoyl,2-(9Z)-octadecenoyl-sn-glycerol 3-phosphate = 1-octadec-11-enoyl-sn-glycerol 3-phosphate + Cis-octadec-9-enoyl-[acyl-carrier protein] ((9Z)-n-C18:1)
